Organism: Wigglesworthia glossinidia brevipalpis

Sub-pathway: GMP from XMP (L-Gln route)
Step 1 of 1: GMP synthase [glutamine-hydrolyzing], gene guaA (WIGBR6060), UniProt Q8D1V0, EC 6.3.5.2
  XMP + L-glutamine + ATP + H2O = GMP + L-glutamate + AMP + diphosphate + 2 H(+) [RHEA:11680]
  Evidence for the pathway: by sequence model

Pathway: GMP biosynthesis (purine metabolism) in Wigglesworthia glossinidia brevipalpis.
